homobrassinolide
Rattus norvegicus, Comparative Toxicogenomics Database, MeSH C070163

Homobrassinolide results in increased expression of mRNA:
- Adra1d, Fbp2, Igf2, Igfbp1, Myod1, Srebf1 (PMID 21491949)

Homobrassinolide analog results in increased phosphorylation of protein:
- Akt1 (PMID 21491949)

Homobrassinolide results in increased phosphorylation of protein:
- Akt1 (PMID 21491949)
